Caption: A schematic of calcium signaling pathways in osteocytes investigated in present study. The increase of Ca2+ intensity in cytoplasm has two major sources, the extracellular Ca2+ in medium and intracellular calcium store in ER. Ion channels, such as voltage gated calcium channels, ligand gated ion channels and stretch-activated ion channels can transfer Ca2+ between intra- and extracellular environments. The calcium in ER store can be released by activation of IP3 sensitive channels. [Ca2+]isignaling in bone cells can induce ATP release through hemi-channels on membrane. ATP can further activate the purinergic receptors which are correlated with PLC and IP3pathway. Gap junction between neighboring cells provides a physical channel for small molecules (e.g., IP3 and Ca2+) to diffuse between two connected cells. As two of the essential signaling pathways involved in bone mechanotransduction, PGE2 and NO pathways were investigated to identify their correlations with mechanical loading induced [Ca2+]i responses.
Paper: Calcium Response in Osteocytic Networks under Steady and Oscillatory Fluid Flow. X. Lucas Lu, et al. Bone. ;51(3):466-473. PMC3412915, F2
Pathway figure: Schematic of calcium signaling pathways in osteocytes investigated in present study
